5'-demethylyatein 5'-O-methyltransferase
KEGG ortholog K21204
Symbol: OMT1
EC: 2.1.1.330

## Reactions catalysed
- S-Adenosyl-L-methionine + (-)-5'-Demethylyatein <=> S-Adenosyl-L-homocysteine + Dihydroanhydropodorhizol (R11545)

## Pathways
- Biosynthesis of various plant secondary metabolites (map00999)
- Metabolic pathways (map01100)
- Biosynthesis of secondary metabolites (map01110)

## Modules
- Podophyllotoxin biosynthesis, coniferyl alcohol => podophyllotoxin (M00902)

## Functional classification
- Enzymes > 2. Transferases > 2.1  Transferring one-carbon groups > 2.1.1  Methyltransferases > 2.1.1.330  5'-demethylyatein 5'-O-methyltransferase

## References
- Lau W and Sattely ES. Six enzymes from mayapple that complete the biosynthetic pathway to the etoposide aglycone. Science 349:1224-8 (2015) doi:10.1126/science.aac7202
